Proposed model for the regulation of post-ingested glucose metabolism by intestinal sweet taste receptor (STR) signaling through the coordinated effects of GLP-1 and GLP-2
T1R2 receptor-mediated glucose sensing in the upper intestine potentiates glucose absorption through activation of local regulatory pathways. Kathleen Smith, et al. Mol Metab. 2018 Nov;17:98-111. PMC6197762, F5

Proposed model for the regulation of post-ingested glucose metabolism by intestinal sweet taste receptor (STR) signaling through the coordinated effects of GLP-1 and GLP-2. At low luminal glucose concentrations such as during a mixed meal, SGLT1-mediated glucose transport in enterocytes is the primary and constitutive pathway for glucose absorption. In L-cells, SGLT1-mediated glucose uptake induces peptide secretion under the same conditions. In contrast, in response to a meal rich in sugars, luminal glucose concentrations rise dramatically, saturating SGLT1 in enterocytes and L-cells. Activation of STRs on L-cells, located primarily at the proximal intestine, potentiates the co-secretion of GLP-1 and GLP-2. Increased GLP-2 in the gut induces paracrine activation of the enteric nervous system which, through yet unknown mechanisms, causes extensive GLUT2 translocation from the basolateral to the apical membrane in enterocytes. This enhances glucose absorption and subsequently increases plasma glucose excursions. The same time, increased GLP-1 in the blood potentiates insulin release by the pancreatic beta-cells which facilitates peripheral glucose disposal, lowering plasma glucose. Thus, STR-mediated GLP-2 and GLP-1 co-secretion acutely coordinates post-ingested glucose homeostasis through complementary mechanisms that promote glucose absorption and disposal, respectively.

Candidate Homo sapiens genes, from OCR of the figure and alias matching: TAS1R3, TAS1R2, SLC5A1, SLC2A2, GCG, GLP1R, EHMT1, ZGLP1
